Pleiotrophic effects of AKB-9778 mediated Tie2 activation on restoring normal structure/function of SC
A Small Molecule Inhibitor of VE-PTP Activates Tie2 in Schlemm's Canal Increasing Outflow Facility and Reducing Intraocular Pressure. Guorong Li, et al. Invest Ophthalmol Vis Sci. 2020 Dec;61(14):12. PMC7735951, Figure 6

Potential pleiotrophic effects of AKB-9778 mediated Tie2 activation on restoring normal structure/function of SC. Tie2 and VE-PTP, the molecular target of AKB-9778 and a critical negative regulator of Tie2 activation, are expressed in Schlemm's canal (SC) endothelial cells (ECs). In the normal SC, Tie2 activation is maintained principally by Angpt-1 produced by cells adjacent to SC endothelial cells including trabecular meshwork cells. Reduced Tie2 signaling has been implicated in the development of congenital glaucoma, ocular hypertension and open angle glaucoma. Tie2 signaling may be important for maintaining both the structural integrity of SC and the normal structure/function relationship between the anterior wall of SC and TM. Tie2 activation with AKB-9778 appears to have both short-term functional effects mediated by eNOS activation and Rho kinase pathway inhibition and longer term anatomic remodeling effects on lumen size of SC, with potential secondary effects on TM. Thus, restoring Tie2 signaling with AKB-9778 represents a novel SC targeted approach to the treatment of OHT/OAG.
